Time-resolved metabolic reprograming during pro-inflammatory macrophage polarization
Time and Demand are Two Critical Dimensions of Immunometabolism: The Process of Macrophage Activation and the Pentose Phosphate Pathway. Csörsz Nagy, et al. Front Immunol. 2015;6:164. PMC4389563, F1

Time-resolved metabolic reprograming during pro-inflammatory macrophage polarization. This model illustrates the activation of a macrophage as a function of time and is based on the literature discussed in the main text. LPS-induced activation can be grouped into an initiation-, an early metabolic-reprograming,- and an amplification-phase. The initiation phase of the metabolic response is characterized by an increase in glucose consumption and in the extracellular acidification rate (ECAR). The early metabolic reprograming phase depicts the increase and rerouting of carbon flux through glycolysis and the PPP, events which also regulate the cellular redox-state. In this setting, the mitochondrial association of hexokinase-II (HKII) appears to provide sufficient levels of glucose 6-phosphate (G6P), while the downregulation of sedoheptulose kinase (Shpk, previously known as CARKL) appears to be necessary to maintain appropriate carbon flux at the interface of glycolysis and the PPP. During the amplification phase, this pro-glycolytic metabolic-phenotype is further strengthened. A switch toward the more active 6-phosphofructo-2-kinase (PFK2) enzyme PFKFB3 produces higher levels of fructose 2-bisphosphate [F2,6bP], thus allosterically activating PFK1 and enhancing glycolytic flux. Dimers of the pyruvate kinase M2 (PKM2), as well as accumulating succinate further augment metabolic reprograming by supporting HIF-1α dependent transcriptional induction of glycolytic genes. In the amplification phase, also the export of intracellular glycolysis-derived lactate through monocarboxylate transporter 4 (MCT4) becomes obligatory, which may otherwise inhibit PFK1. These initial events lead to more prominent metabolic changes observed 24 h after macrophages have encountered the pro-inflammatory stimuli. However, further time-resolved data is required to refine these processes and our current perspective, how cellular metabolism of macrophages adapts during activation.

Text mining of the figure suggests these Homo sapiens genes: SHPK, F2, MT-CO2, IL6, TLR4
Text mining of the figure suggests these Mus musculus genes: Shpk, F2, mt-Co2, Il6, Tlr4
